# Caffeine citrate (USP)
KEGG drug D07603
Also called: Cafcit (TN)

[Properties]
- Formula: C8H10N4O2. C6H8O7
- Exact mass: 386.1074
- Mol weight: 386.31

[Efficacy]
- Stimulant (central), Analeptic, Adenosine receptor antagonist, Phosphodiesterase inhibitor

[Targets]
- ADORA1
- ADORA2A
- PDE

[Pathways of the targets]
- Calcium signaling pathway (hsa04020)
- cAMP signaling pathway (hsa04024)
- Neuroactive ligand-receptor interaction (hsa04080)
- Vascular smooth muscle contraction (hsa04270)

[Metabolism]
- Enzyme: CYP1A2; CYP3A4, CYP2E1

[Class]
- Respiratory system agent
- DG01616  Xanthine derivative
- DG01612  Xanthine-type central nervous system stimulant
- Metabolizing enzyme substrate
- DG01892  CYP1A2 substrate
- DG02855  CYP2E1 substrate
- DG01633  CYP3A/CYP3A4 substrate
- DG02913  CYP3A4 substrate

[Products]
- CAFFEINE CITRATE (Armas Pharmaceuticals), CAFFEINE CITRATE (Eugia US LLC), CAFFEINE CITRATE (Exela Pharma Sciences), CAFFEINE CITRATE (Exela Pharma Sciences), CAFFEINE CITRATE (Fresenius Kabi USA), CAFFEINE CITRATE (Fresenius Kabi USA), CAFFEINE CITRATE (Fresenius Kabi USA), CAFFEINE CITRATE (Micro Labs Limited), CAFFEINE CITRATE (Micro Labs Limited), CAFFEINE CITRATE (Sagent Pharmaceuticals), CAFFEINE CITRATE (Sun Pharmaceutical Industries), CAFFEINE CITRATE (Sun Pharmaceutical Industries), CAFFEINE CITRATE ORAL SOLUTION (Armas Pharmaceuticals)

[Classification]
- Anatomical Therapeutic Chemical (ATC) classification > D DERMATOLOGICALS > D11 OTHER DERMATOLOGICAL PREPARATIONS > D11A OTHER DERMATOLOGICAL PREPARATIONS > D11AX Other dermatologicals > D11AX26 Caffeine
- Anatomical Therapeutic Chemical (ATC) classification > N NERVOUS SYSTEM > N06 PSYCHOANALEPTICS > N06B PSYCHOSTIMULANTS, AGENTS USED FOR ADHD AND NOOTROPICS > N06BC Xanthine derivatives > N06BC01 Caffeine
- Classification of Japanese OTC drugs > Agents for nervous and sensory systems > 05 Alertness drug
- Risk category of Japanese OTC drugs > Third-class OTC drugs > Inorganic and organic chemicals > Anhydrous caffeine
- Drug groups > Respiratory system agent > DG01616  Xanthine derivative > DG01612  Xanthine-type central nervous system stimulant > DG00974  Caffeine
- Drug groups > Metabolizing enzyme substrate > DG01892  CYP1A2 substrate > DG00974  Caffeine
- Drug groups > Metabolizing enzyme substrate > DG02855  CYP2E1 substrate > DG00974  Caffeine
- Drug groups > Metabolizing enzyme substrate > DG01633  CYP3A/CYP3A4 substrate > DG02913  CYP3A4 substrate > DG00974  Caffeine
- Target-based classification of drugs > G Protein-coupled receptors > Rhodopsin family > Adenosine > ADORA1
- Target-based classification of drugs > G Protein-coupled receptors > Rhodopsin family > Adenosine > ADORA2A
- Target-based classification of drugs > Enzymes > Hydrolases (EC3) > Phosphodiesterases > PDE
- New drug approvals in Europe [br08329.html] > European public assessment reports (EPAR) authorised medicine
- Drug metabolizing enzymes and transporters [br08309.html] > Drug metabolizing enzymes

[Comment]
- Xanthine derivative
- ATC code: D11AX26 N06BC01
- Chemical structure group: DG00974
- Product (DG00974): D00528<JP> D01453<JP> D07603<US>

[Cross-references]
- CAS: 69-22-7
- PubChem: 51091913
- LigandBox: D07603
- J-GLOBAL: J535.358K
